POLR2M (glutamate receptor, ionotropic, N-methyl D-aspartate-like 1A)
Signalling relations curated in SPIKE. Organism: Homo sapiens.

Interacts with: APOD (IP) [PMID 16169070]; PSMC2 (IP) [PMID 16169070]; ZNF410 (IP) [PMID 16169070]; WDR89 (IP) [PMID 16169070]; ANKHD1 (IP) [PMID 16713569]; UQCRQ (IP) [PMID 16169070]; CEBPG (IP) [PMID 16189514]; RPL7A (IP) [PMID 16169070]; THAP1 (IP) [PMID 16713569]; AHSP (IP) [PMID 16169070]; MYO3A (IP) [PMID 16169070]; DGKZ (IP) [PMID 16169070]; MED26 (Y2H) [PMID 17145710]; SCMH1 (IP) [PMID 16713569]; MYO9A (IP) [PMID 16169070]